Caption: Schematic summary of the possible site of cardioprotective effects of Parkia speciosa empty pod extract. AT1R, angiotensin II type 1 receptor; BNP, B-type natriuretic peptide; cGMP, cyclic guanosine monophosphate; eNOS, endothelial nitric oxide synthase; ERK1/2, extracellular signal-related kinase; iNOS, inducible nitric oxide synthase; JNK, c-Jun N-terminal kinase; MEF2, myocyte enhancer factor-2; NFAT, nuclear factor of activated T-cells; NF-κB, nuclear factor kappa B; NO, nitric oxide; PKG, protein kinase G; p38, p38 kinase; P-ERK1/2, phosphorylated extracellular signal-related kinase (ERK1/2), P-JNK, phosphorylated c-Jun N-terminal kinase; P-p38, phosphorylated p38 kinase; SOD, superoxide dismutase; SRF, serum response factor; ⊥, inhibition.
Paper: Parkia speciosa Hassk. Empty Pod Extract Alleviates Angiotensin II-Induced Cardiomyocyte Hypertrophy in H9c2 Cells by Modulating the Ang II/ROS/NO Axis and MAPK Pathway. Hawa Nordin Siti, et al. Front Pharmacol. 2021;12:741623. PMC8551585, F11
Pathway figure: Parkia speciosa Hassk. Empty Pod Extract Alleviates Angiotensin II-Induced Cardiomyocyte Hypertrophy in H9c2 Cells by Modulating the Ang II/ROS/NO Axis and MAPK Pathway
